3-dehydroquinate dehydratase (gene AROD, UniProt Q1JHJ2, HMDBP12873); also called 3-dehydroquinase, Type I DHQase, Type I dehydroquinase, DHQ1

Organism: Streptococcus pyogenes MGAS10270
EC: 4.2.1.10
Specific function: Involved in the third step of the chorismate pathway, which leads to the biosynthesis of aromatic amino acids. Catalyzes the cis-dehydration of 3-dehydroquinate (DHQ) and introduces the first double bond of the aromatic ring to yield 3-dehydroshikimate.
Domains: DHquinase_I (PF01487)

Pathways:
Biosynthesis of amino acids (map01230); Biosynthesis of secondary metabolites (map01110); chorismate biosynthesis; Phenylalanine, tyrosine and tryptophan biosynthesis (map00400)

Associated metabolites:
D-Erythrose

Gene Ontology:
Biological process: cellular amino acid biosynthetic process; aromatic amino acid family biosynthetic process; chorismate biosynthetic process
Molecular function: 3-dehydroquinate dehydratase activity

References:
PMID 16636287